Pathway figure: Depicting the possible molecular mechansims by which MitoQ prevents alcoholic liver disease through modulating ALDH2 posttranslational modifications
Paper: Mitochondria-targeted ubiquinone (MitoQ) enhances acetaldehyde clearance by reversing alcohol-induced posttranslational modification of aldehyde dehydrogenase 2: A molecular mechanism of protection against alcoholic liver disease. Liuyi Hao, et al. Redox Biol. 2018 Apr;14:626-636. PMC5700831, F8
Automatic matches of the figure's words to Homo sapiens gene names (unchecked): TLR4, ALDH2, NOX4

Caption: Depicting the possible molecular mechansims by which MitoQ prevents alcoholic liver disease through modulating ALDH2 posttranslational modifications. After chronic alcohol abuse, oxidative and nitrosative stress were increased, which impaired mitochondrial ALDH2 activity via cysteine S-nitrosylation, tyrosine nitration and 4-HNE adducts formation. Acetaldehyde accumulated in the system result in ileal tight junction disruption and increased plasma endotoxin and subsequently inflammatory response in the liver. Excess acetaldehyde accumulation in the liver leads to enhanced lipotoxicity, ER stress and cell apoptosis pathway activation. MitoQ supplementation prevented alcohol-induced ALDH2 posttranslational modifications and accelerated acetaldehyde clearance, which against alcohol-induced pathogenesis at the gut-liver axis.
